Organism: Pseudomonas aeruginosa PAO1
Location: Cytoplasmic
General function: positive regulation of transcription, DNA-templated, regulation of transcription, DNA-templated, phosphorelay signal transduction system
Specific function: phosphorelay response regulator activity, phosphorelay response regulator activity, DNA binding, sequence-specific DNA binding transcription factor activity

Protein: response regulator EraR ExaE (eraR, PA1980); also called exaE